Selenocompound metabolism

ModelSEED model template for microbial. Each reaction is followed by the functional roles that bring it into a model.

H2O + ATP + Selenide <=> Phosphate + AMP + 2 H+ + Selenophosphate (rxn02569; conditional)
  requires: Selenide,water dikinase (EC 2.7.9.3)
S-Adenosyl-L-methionine + Selenide <=> S-Adenosyl-homocysteine + Methaneselenol (rxn16212; conditional)
H2O + Selenomethionine <=> NH3 + 2-Oxobutyrate + Methaneselenol (rxn03263; conditional)
S-Adenosyl-L-methionine + Selenomethionine <=> S-Adenosyl-homocysteine + Se-Methylselenomethionine (rxn03265; conditional)
ATP + H+ + Selenate <=> PPi + Adenylylselenate (rxn03373; conditional)
Selenocysteine + O-Succinylhomoserine <=> Succinate + H+ + Selenocystathionine (rxn03383; conditional)
H2O + Selenocystathionine <=> NH3 + Pyruvate + Selenohomocysteine (rxn03379; conditional)
5-Methyltetrahydropteroyltri-L-glutamate + Selenohomocysteine <=> Tetrahydropteroyltri-L-glutamate + Selenomethionine (rxn16206; conditional)
Selenocysteine + O-Phosphorylhomoserine <=> Phosphate + Selenocystathionine (rxn06820; conditional)
Selenophosphate + L-Seryl-tRNA(Sec) <=> Phosphate + L-Selenocysteinyl-tRNA(Sec) (rxn09244; conditional)
S-Adenosyl-L-methionine + Selenocysteine <=> S-Adenosyl-homocysteine + H+ + Se-Methylselenocysteine (rxn11633; conditional)
  requires: thiol S-methyltransferase (EC 2.1.1.9)
H2O + Se-Methylselenocysteine <=> NH3 + Pyruvate + Methaneselenol (rxn16207; conditional)
S-Adenosyl-L-methionine + Methaneselenol <=> S-Adenosyl-homocysteine + H+ + Dimethyl selenide (rxn16210; conditional)
S-Adenosyl-L-methionine + Dimethyl selenide => S-Adenosyl-homocysteine + Trimethylselenonium (rxn16211; conditional)
  requires: thioether S-methyltransferase (EC 2.1.1.96)
O-Phospho-L-homoserine + Selenocysteine <=> Phosphate + Selenocystathionine (rxn15500; gapfilling)
4 GSH + 2 H+ + Selenite <=> 3 H2O + Oxidized glutathione + Selenodiglutathione (rxn16208; gapfilling)
GSH + Selenodiglutathione <=> Oxidized glutathione + Glutathioselenol (rxn16209; gapfilling)
2 NADPH + 3 H+ + Methylselenic acid => 2 H2O + 2 NADP + Methaneselenol (rxn16213; conditional)
4-methylthio 2-oxobutyrate + Se-Methylselenocysteine <=> L-Methionine + Methylselenopyruvate (rxn16214; conditional)